Carbachol Drug Metabolism Pathway (SMP0145443, PW147112)

Organism: Homo sapiens
Category: Metabolite Pathway / Metabolic

Description
Gadoversetamide is a drug that is not metabolized by the human body as determined by current research and biotransformer analysis. Gadoversetamide passes through the liver and is then excreted from the body mainly through the kidney.

Proteins
Solute carrier organic anion transporter family member 1B1 (SLCO1B1, Q9Y6L6)

Compounds and other labels in the diagram
Carbachol; Gadoversetamide; Liver

References
PMID 29126136, PMID 10358072, PMID 10601278, PMID 10644574